Curated chemical-gene interactions, Comparative Toxicogenomics Database
Organism: Homo sapiens

Interactions in context:
- the compound analog binds to and results in increased activity of CNR2 protein (PMID 21923175)

Compound: Hydantoins (MeSH D006827)
